Pathway figure: Analysis of metabolites associated with ADIPOQ genotypes in individuals with type 2 diabetes mellitus
Paper: Analysis of metabolites associated with ADIPOQ genotypes in individuals with type 2 diabetes mellitus. Tainá Gomes Diniz, et al. Sci Rep. 2024;14(NA). PMC11564893, F5
Text mining of the figure suggests these Homo sapiens genes: BRCA2, FANCD2, PSEN1, ATP8A2, WDTC1, CXCR1

Caption: Metabolites that impact each metabolic pathway, according to the rs266729 genotypes
